Biosynthesis of monensin in Streptomyces cinnamonensis

Organism: Streptomyces cinnamonensis (NCBI taxon 1961)
Biosynthetic class: PKS
Locus: AF440781.1
Annotation: completeness unknown, quality questionable.

Compounds
monensin: C36H62O11, 670.4292 Da; SMILES CCC1(CCC(O1)C1(C)CCC2(CC(O)C(C)C(O2)C(C)C(OC)C(C)C(O)=O)O1)C1OC(CC1C)C1OC(O)(CO)C(C)CC1C; bioactivity: antibacterial, antiparasidal, antiprotozoal, ionophore; database ids npatlas:NPA010274, pubchem:4243

Genes, in cluster order
gdhA (AAO65782.1; 346 aa, - strand): glutamate dehydrogenase
dapA (AAO65783.1; 306 aa, - strand): dihidro-dipicolinate synthase
AAO65784.1 (313 aa, + strand): hypothetical DNA binding protein. predicted role: regulatory
AAO65785.1 (138 aa, + strand): hypothetical protein
AAO65786.1 (207 aa, - strand): hypothetical protein
AAO65787.1 (62 aa, + strand): hypothetical protein
AAO65788.1 (184 aa, + strand): hypothetical protein
AAO65789.1 (105 aa, - strand): acyl carrier protein. predicted role: biosynthetic, additional; domain order PKS_PP
AAO65790.1 (828 aa, - strand): ketosynthase-like protein. predicted role: biosynthetic; domain order PKS_Docking_Nterm - PKS_KS(Modular-KS)
monCII (AAO65791.1; 299 aa, - strand): monensin cyclase. predicted role: biosynthetic, additional; domains PF00561, Abhydrolase_6
monE (AAO65792.1; 276 aa, - strand): monensin 3-O-methyl transferase. predicted role: biosynthetic, additional; domain order oMT
monT (AAO65793.1; 511 aa, + strand): putative monensin resistance protein. predicted role: transport
monRII (AAO65794.1; 191 aa, + strand): putative monensin cluster negative regulator. predicted role: regulatory
monAIX (AAO65795.1; 268 aa, - strand): PKS thioesterase. predicted role: biosynthetic, additional; domain order Thioesterase
monAI (AAO65796.1; 3025 aa, + strand): monensin polyketide synthase loading module and module 1. predicted role: biosynthetic; domain order PKS_KS(Hybrid-KS) - PKS_AT - ACP - PKS_KS(Modular-KS) - PKS_AT - PKS_DH - PKS_KR - ACP - PKS_Docking_Cterm
monAII (AAO65797.1; 2238 aa, + strand): monensin polyketide synthase module 2. predicted role: biosynthetic; domain order PKS_Docking_Nterm - PKS_KS(Modular-KS) - PKS_AT - PKS_DH - PKS_ER - PKS_KR - ACP - PKS_Docking_Cterm
monAIII (AAO65798.1; 4132 aa, + strand): monensin polyketide synthase modules 3 and 4. predicted role: biosynthetic; domain order PKS_Docking_Nterm - PKS_KS(Modular-KS) - PKS_AT - PKS_DH - PKS_KR - PKS_PP - PKS_KS(Modular-KS) - PKS_AT - PKS_DH - PKS_ER - PKS_KR - PKS_PP - PKS_Docking_Cterm
monAIV (AAO65799.1; 4038 aa, + strand): monensin polyketide synthase modules 5 and 6. predicted role: biosynthetic; domain order PKS_Docking_Nterm - PKS_KS(Modular-KS) - PKS_AT - PKS_DH - PKS_KR - ACP - PKS_KS(Modular-KS) - PKS_AT - PKS_DH - PKS_ER - PKS_KR - ACP - PKS_Docking_Cterm
monAV (AAO65800.1; 4106 aa, + strand): monensin polyketide synthase modules 7 and 8. predicted role: biosynthetic; domain order PKS_Docking_Nterm - PKS_KS(Modular-KS) - PKS_AT - PKS_DH - PKS_KR - ACP - PKS_KS(Modular-KS) - PKS_AT - PKS_DH - PKS_ER - PKS_KR - ACP - PKS_Docking_Cterm
monAVI (AAO65801.1; 1700 aa, + strand): monensin polyketide synthase module 9. predicted role: biosynthetic; domain order PKS_Docking_Nterm - PKS_KS(Modular-KS) - PKS_AT - PKS_KR - PKS_PP - PKS_Docking_Cterm
monH (AAO65802.1; 980 aa, + strand): putative regulatory protein. predicted role: regulatory
monC1 (AAO65803.1; 496 aa, - strand): monensin epoxidase. predicted role: biosynthetic, additional
monBII (AAO65804.1; 140 aa, - strand): probable monensin biosynthesis isomerase
monBI (AAO65805.1; 144 aa, - strand): probable monensin biosynthesis isomerase
monAVIII (AAO65806.1; 3753 aa, - strand): monensin polyketide synthase modules 11 and 12. predicted role: biosynthetic; domain order PKS_Docking_Nterm - PKS_KS(Modular-KS) - PKS_AT - PKS_KR - PKS_PP - PKS_KS(Modular-KS) - PKS_AT - PKS_DH - PKS_KR - PKS_PP - PKS_Docking_Cterm
monAVII (AAO65807.1; 1641 aa, - strand): monensin polyketide synthase module 10. predicted role: biosynthetic; domain order PKS_Docking_Nterm - PKS_KS(Modular-KS) - PKS_AT - PKS_KR - ACP - PKS_Docking_Cterm
monD (AAO65808.1; 430 aa, + strand): monensin hydroxylase. predicted role: biosynthetic, additional; domains p450
monRI (AAO65809.1; 267 aa, - strand): activator protein. predicted role: regulatory
monAX (AAO65810.1; 267 aa, - strand): thioesterase. predicted role: biosynthetic, additional; domain order Thioesterase
AAO65811.1 (457 aa, + strand): unknown
AAO65812.1 (330 aa, - strand): putative lipase. predicted role: biosynthetic, additional; domains PF00561, Abhydrolase_6
AAO65813.1 (308 aa, - strand): hypothetical transport protein
AAO65814.1 (363 aa, - strand): unknown
amtA (AAO65815.1; 176 aa, + strand): glycine amidinotransferase

References: PMID 12940979